T-box(Trp) regulon
Streptococcus thermophilus CNRZ1066, RegPrecise 3

Biological process: Amino acid metabolism
Effector: Trp-tRNA
Regulator family: RF00230
Regulog: T-box(Trp) - Streptococcaceae
Regulator type: RNA regulatory element
Size: 9 genes in 2 operons
Method: comparative genomics reconstruction; positions are relative to the first gene's start codon

Regulated operons:
- tyrA-trpE-trpG-trpD-trpC-trpF-trpB-trpA. Element: ACAATAGTGAGTAAA... at -337 (score 60). Genes: tyrA (str1594): Chorismate mutase I (EC 5.4.99.5); trpE (str1593): Anthranilate synthase, aminase component (EC 4.1.3.27) # TrpAa; trpG (str1592): Anthranilate synthase, amidotransferase component (EC 4.1.3.27) @ Para-aminobenzoate synthase, amidotransferase component (EC 2.6.1.85) # TrpAb@PabAb; trpD (str1591): Anthranilate phosphoribosyltransferase (EC 2.4.2.18); trpC (str1590): Indole-3-glycerol phosphate synthase (EC 4.1.1.48); trpF (str1589): Phosphoribosylanthranilate isomerase (EC 5.3.1.24); trpB (str1588): Tryptophan synthase beta chain (EC 4.2.1.20); trpA (str1587): Tryptophan synthase alpha chain (EC 4.2.1.20).
- trpS. Element: AATAATAGTCATCAG... at -285 (score 82.1). Genes: trpS (str2018): Tryptophanyl-tRNA synthetase (EC 6.1.1.2) ## type 2.
